PCDHGA2: pathway-derived functional interactions
Reactome functional interaction network. Organism: Homo sapiens.

PCDHGA2 is acted on by [catalysis, same complex, shared input] CTNNB1.
PCDHGA2 is functionally linked, without direction, to [same complex, shared input] ACTA1, ACTA2, ACTB, ACTBL2, ACTC1, ACTG1, ACTG2, CTNNA2.
PCDHGA2 is functionally linked, without direction, to [same complex] CTNNA1, CTNNA3, CTNNAL1.
PCDHGA2 is functionally linked, without direction, to [shared input] CDH1, CDH10, CDH11, CDH12, CDH13, CDH15, CDH16, CDH17, CDH18, CDH19, CDH20, CDH22, CDH23, CDH24, CDH3, CDH4, CDH5, CDH6, CDH7, CDH8, CDH9, CDHR1, CDHR2, CELSR1, CELSR2, CELSR3, DCHS1, FAT1, FAT2, PCDH1, PCDH10, PCDH11X, PCDH11Y, PCDH12, PCDH15, PCDH20, PCDH7, PCDH8, PCDH9, PCDHA1, PCDHA10, PCDHA11, PCDHA12, PCDHA13, PCDHA2, PCDHA3, PCDHA4, PCDHA5, PCDHA6, PCDHA7, PCDHA8, PCDHA9, PCDHAC1, PCDHAC2, PCDHB1, PCDHB10, PCDHB11, PCDHB12, PCDHB13, PCDHB14, PCDHB15, PCDHB16, PCDHB2, PCDHB3, PCDHB4, PCDHB5, PCDHB6, PCDHB7, PCDHB8, PCDHGA1, PCDHGA10, PCDHGA11, PCDHGA12, PCDHGA3, PCDHGA5, PCDHGA6, PCDHGA7, PCDHGA8, PCDHGB1, PCDHGB2, PCDHGB4, PCDHGB6, PCDHGB7, PCDHGC3, PCDHGC4, PCDHGC5.